Possible Homo sapiens genes, matched automatically to the figure's text: EPHA2, CAV1, EPHA7

Caption: Molecular pathways induced by EPH/ephrin members in the pathogenesis of (A) Ewing sarcoma and (B) osteosarcoma. bFGF, basic fibroblast growth factor; CAV1, caveolin-1; HCP5, histocompatibility leukocyte antigen complex P5; MAPK, mitogen-activated protein kinase; miR, microRNA. Created with BioRender.com.
Paper: The Clinical Relevance of the EPH/Ephrin Signaling Pathway in Pediatric Solid and Hematologic Malignancies. Elena Chatzikalil, et al. Int J Mol Sci. 2024 Apr;25(7):3834. PMC11011407, F4
Pathway figure: Clinical Relevance of the EPH/Ephrin Signaling Pathway in Pediatric Solid and Hematologic Malignancies
